Pentose phosphate pathway in Methylorubrum extorquens (strain CM4 / NCIMB 13688) (Methylobacterium extorquens)

Class: Carbohydrate degradation

Sub-pathway: D-ribose 5-phosphate from D-ribulose 5-phosphate (non-oxidative stage)
Step 1 of 1: Ribose-5-phosphate isomerase A, gene rpiA (Mchl_2573), UniProt B7L2C9, EC 5.3.1.6
  aldehydo-D-ribose 5-phosphate = D-ribulose 5-phosphate [RHEA:14657]
  Evidence for the pathway: by sequence model
